Pathway figure: Role and Mechanism of the cGAS–STING/NLRP3 Signaling Axis-Regulated p38 MAPK/NF–KB Pathway in Manganese-Induced Tau Aggregation-Mediated Neurotoxicity
Paper: The Role and Mechanism
of the cGAS–STING/NLRP3
Signaling Axis-Regulated p38 MAPK/NF–κB Pathway in Manganese-Induced
Tau Aggregation-Mediated Neurotoxicity. Shiyin Zhong, et al. Environ Health (Wash). 2026 Jan 13;4(5). PMC13185064, F8
Text mining of the figure suggests these Homo sapiens genes: MAP3K1, MAP3K2, MAP3K3, MAP3K4, MAP3K5, MAP3K6, MAP3K7, MAP3K8, MAP3K9, MAP3K10, MAP3K11, MAP3K12, MAP3K13, MAP3K14, MAP3K15, MAP3K19, MAP3K20, MAP3K21, ARAF, BRAF, RAF1, TAOK1, TAOK2, TAOK3, NLRP3, CGAS, STING1, MAP2K3, MAP2K4, MAP2K5, MAP2K6, MAP2K7, MAP2K1, MAP2K2, CRK, MAPK14, MAPK1, AIMP2, GRAP2, AHSA1, POLDIP2, MAPK11, MAPK12, MAPK13, STS, PYCARD, RELA, SYT1, GORASP1, WNK1, NFKBIA, CD40, ARHGEF7, ASCC1, H3P40, NFKB1, IL18, MAPT

Caption: Schematic diagram demonstrates that Mn exposure activates both the cGAS–STING/NLRP3 axis and the p38 MAPK/NF–κB pathway, leading to the induction of Tau expression
